Organism: Homo sapiens

Regulation collected from pathway and interaction resources:
1. AR (Androgen receptor) regulates transcription of [this gene product] [HTRIdb; PMID 20610535]
2. Binding partners, no direction known: EGFR [IntAct, Lit-BM-17; PMID 20029029, 31980649]

Intercellular roles and location: intracellular, plasma membrane, receptor

Target: MAST1
Identifier: Q9Y2H9
Protein name: Microtubule-associated serine/threonine-protein kinase 1